Protein lipoylation via endogenous pathway in Nocardioides sp. (strain ATCC BAA-499 / JS614)

Class: Protein modification

Sub-pathway: protein N(6)-(lipoyl)lysine from octanoyl-[acyl-carrier-protein]
Step 2 of 2: Lipoyl synthase, gene lipA (Noca_2299), UniProt A1SJ19, EC 2.8.1.8
  [[Fe-S] cluster scaffold protein carrying a second [4Fe-4S](2+) cluster] + N(6)-octanoyl-L-lysyl-[protein] + 2 oxidized [2Fe-2S]-[ferredoxin] + 2 S-adenosyl-L-methionine + 4 H(+) = [[Fe-S] cluster scaffold protein] + N(6)-[(R)-dihydrolipoyl]-L-lysyl-[protein] + 4 Fe(3+) + 2 hydrogen sulfide + 2 5'-deoxyadenosine + 2 L-methionine + 2 reduced [2Fe-2S]-[ferredoxin] [RHEA:16585]
  Cofactors: [4Fe-4S] cluster
  Location: Cytoplasm
  Evidence for the pathway: by sequence model
